Pathway figure: Lovastatin biosynthetic gene cluster and pathway
Paper: Finding the Missing Link in Lovastatin Biosynthesis: LovG is the Thioesterase Required for Dihydromonacolin L Release and Lovastatin Nonaketide Synthase Turnover. Wei Xu, et al. Angew Chem Int Ed Engl. ;52(25):10.1002/anie.201302406. PMC3844545, F1
